The proposed yeast HOG pathways
Nutrient and Stress Sensing in Pathogenic Yeasts. Julian C. Rutherford, et al. Front Microbiol. 2019;10:442. PMC6423903, F3

The proposed yeast HOG pathways. In S. cerevisiae, the Ssk2/22-Pbs2-Hog1 MAPK module is modulated by two main upstream branches: the Sln1-Ypd1-Ssk1 phosphorelay system and Msb2/Hkr1/Sho1/Opy2 signaling branches. In contrast, the Ssk2-Pbs2-Hog1 MAPK module is mainly regulated by the multicomponent phosphorelay system in both C. neoformans and C. albicans. In C. neoformans, the Msb2/Sho1 branch pathway plays a minor role in phosphorylating Hog1 in the absence of Ssk1, and functions in phosphorylating Cpk1 for cell wall biogenesis. Although Msb2 and Sho1 are involved in mating process of C. neoformans, they are not directly involved in Cpk1 phosphorylation. In C. albicans, there is no evidence that the Sho1/Msb2/Opy2 branch pathway regulates the Hog1 MAPK module directly.

Possible Homo sapiens genes, matched automatically to the figure's text: CDC42, ZNF875, CHEK1, TCO, STK24, BUB1B, PKLR, PROK1
